ATAC-type  (Ada Two-A containing)
Signalling relations curated in SPIKE. Organism: Homo sapiens.
THE JOURNAL OF BIOLOGICAL CHEMISTRY VOL. 283, NO. 49, pp. 33808-33815, December 5, 2008

human ATAC complexes incorporatein addition to GCN5 or PCAF (GCN5/PCAF), other epigenetic coregulators (ADA2-A, ADA3, STAF36, and WDR5), cofactorsof chromatin assembly/remodeling and DNA replicationmachineries

Complex with members: BLOC1S1, TADA2A, TADA3, SGF29, ZZZ3, KAT14, YEATS2, MBIP, WDR5, MAP3K7, DR1, POLE3, POLE4, HCFC1